a 3-oxotetracosanoyl-[acp domain within a fatty acid synthase] (cpd48496) in ModelSEED biochemistry

formula C38H70N3O10PR2S, charge 0; SMILES *[NH2+][C@@H](COP(=O)([O-])OCC(C)(C)[C@@H](O)C(=O)NCCC(=O)NCCSC(=O)CC(=O)CCCCCCCCCCCCCCCCCCCCC)C(*)=O

MetaCyc 3-oxo-lignoceroyl-TYPE-I-FAS-ACPs

Formed in:
- H+ + Malonyl-CoA + a docosanoyl-[acp domain within a fatty acid synthase] <=> CoA + CO2 + a 3-oxotetracosanoyl-[acp domain within a fatty acid synthase] (rxn57754)
- NADP + a (3R)-3-hydroxytetracosanoyl-[acp domain within a fatty acid synthase] <=> NADPH + H+ + a 3-oxotetracosanoyl-[acp domain within a fatty acid synthase] (rxn58033)